A drug group

The drug group described above: Tipepidine
KEGG drug group DG01092

Members
D08604  Tipepidine (INN)
D01495  Tipepidine hibenzate (JP18)  <JP>
D02023  Tipepidine citrate (JAN)

Comment
ATC code: R05DB24
